A biosynthetic gene cluster
Organism: Pseudomonas sp. SHC52 (NCBI taxon 984195)
Biosynthetic class: NRPS, Type I
Locus: MT431590.1, positions 1-37128. Evidence linking the locus to the compound: Knock-out studies
Annotation: completeness unknown, quality questionable.

Genes, in cluster order
QKM21613.1 (425 aa, - strand): FAD-dependent oxidoreductase
QKM21614.1 (567 aa, - strand): dihydroxy acid dehydratase
QKM21615.1 (335 aa, + strand): LysR family transcriptional regulator. predicted role: regulatory
thf1 (QKM21619.1; 3215 aa, + strand): non-ribosomal peptide synthetase. predicted role: biosynthetic; domain order Condensation_Starter - AMP-binding - PCP - Condensation_Dual - AMP-binding - PCP - Condensation_Dual - AMP-binding - PCP
thf2 (QKM21620.1; 5932 aa, + strand): non-ribosomal peptide synthetase. predicted role: biosynthetic; domain order Condensation_Dual - AMP-binding - PCP - Condensation_LCL - AMP-binding - PCP - Condensation_Dual - AMP-binding - PCP - Condensation_LCL - AMP-binding - PCP - Condensation_LCL - AMP-binding - PCP - Thioesterase - Thioesterase
thf3 (QKM21616.1; 454 aa, + strand): major facilitator superfamily transporter. predicted role: transport
QKM21617.1 (536 aa, - strand): response regulator. predicted role: regulatory
QKM21621.1 (210 aa, + strand): response regulator. predicted role: regulatory
QKM21618.1 (173 aa, + strand): hypothetical protein

Assembly line
Modules named Unk have no recorded position, so they may be out of order or listed twice.
Module Unk01 on thf1 (NRPS type1): adenylation selecting valine [Structure-based inference; Sequence-based prediction]
Module Unk02 on thf1 (NRPS type1): adenylation selecting alanine [Structure-based inference; Sequence-based prediction]
Module Unk03 on thf1 (NRPS type1): adenylation selecting glutamine [Structure-based inference; Sequence-based prediction]
Module Unk04 on thf2 (NRPS type1): adenylation selecting alanine [Structure-based inference; Sequence-based prediction]
Module Unk05 on thf2 (NRPS type1): adenylation selecting valine [Structure-based inference; Sequence-based prediction]
Module Unk06 on thf2 (NRPS type1): adenylation selecting alanine [Structure-based inference; Sequence-based prediction]
Module Unk07 on thf2 (NRPS type1): adenylation selecting proline [Structure-based inference; Sequence-based prediction]
Module Unk08 on thf2 (NRPS type1): adenylation selecting threonine [Structure-based inference; Sequence-based prediction]

References: PMID 33382250, doi:10.1021/acs.jnatprod.0c01174

This cluster makes thanafactin A (MIBiG BGC0002351).

Compounds
thanafactin A: SMILES CCCCCCC[C@@H](O)CC(=O)N[C@@H](C(=O)N[C@H](C)C(=O)N[C@H](CCC(N)=O)C(=O)N[C@@H](C)C(=O)N[C@@H](C(=O)N[C@@H](C)C(=O)N1CCC[C@H]1C(=O)N[C@H](C(=O)O)[C@@H](C)O)C(C)C)C(C)C; database ids npatlas:NPA033288